CYP3A4
Organism: Homo sapiens
Protein name: Cytochrome P450 3A4

Receptors in cell-cell communication lists:
1. NR1H4 (Bile acid receptor): listed by OmniPath ligrecextra